Pathway figure: Unraveling the Role of Sex Hormones on Keratinocyte Functions in Human Inflammatory Skin Diseases
Paper: Unraveling the Role of Sex Hormones on Keratinocyte Functions in Human Inflammatory Skin Diseases. Rossella Gratton, et al. Int J Mol Sci. 2022 Mar;23(6):3132. PMC8955788, F3

Caption: Immune functions of keratinocytes. Keratinocytes actively participate in early cutaneous immune defence. Membrane-bound Toll-Like receptors (TLRs) and nucleotide-binding oligomerization domain (NOD)-like receptors (NLRs) recognize pathogen-associated molecular patterns (PAMPs), an event that triggers the activation of intracellular pro-inflammatory signalling cascades. The activation of TLRs leads to the activation of the NF-кB signalling pathway that results in the release of various cytokines and chemokines that sustain inflammatory responses and favor the recruitment of activated inflammatory cells. The stimulation of NLRs is characterized by the production and secretion of pro-inflammatory cytokines due to the activation of the NLR family pyrin domain containing 3 (NLRP3) inflammasome platform and of the MAPK and NF-кB signalling pathways. The activation of TLRs and NLRs induces the release of antimicrobial peptides (AMPs). Keratinocytes are involved in the coordination of complex cross-talks with other immune cells, including antigen presentation to skin-resident (αβ) CD8+ memory T-cells or via secretion of keratinocyte-derived vesicles containing cargoes aimed at regulating various biological processes including proliferation, inflammation, differentiation, pigmentation and wound healing.
